Pathway: hydrogen sulfide biosynthesis
Organism: Staphylococcus epidermidis (strain ATCC 35984 / DSM 28319 / BCRC 17069 / CCUG 31568 / BM 3577 / RP62A)

Class: Sulfur metabolism

Sub-pathway: sulfite from sulfate
Member: Adenosine 5'-phosphosulfate reductase, gene cysH (SERP2192), UniProt Q5HKZ5, EC 1.8.4.10
  [thioredoxin]-disulfide + sulfite + AMP + 2 H(+) = adenosine 5'-phosphosulfate + [thioredoxin]-dithiol [RHEA:21976]
  Cofactors: [4Fe-4S] cluster
  Location: Cytoplasm
  Function: Catalyzes the formation of sulfite from adenosine 5'-phosphosulfate (APS) using thioredoxin as an electron donor.
  Evidence for the pathway: by sequence model
Step 1 of 3: Sulfate adenylyltransferase, gene sat (SERP2186), UniProt Q5HL01, EC 2.7.7.4
  sulfate + ATP + H(+) = adenosine 5'-phosphosulfate + diphosphate [RHEA:18133]
  Evidence for the pathway: by sequence model
Step 2 of 3: Adenylyl-sulfate kinase, gene cysC (SERP2185), UniProt Q5HL02, EC 2.7.1.25
  adenosine 5'-phosphosulfate + ATP = 3'-phosphoadenylyl sulfate + ADP + H(+) [RHEA:24152]
  Evidence for the pathway: by sequence model

Sub-pathway: hydrogen sulfide from sulfite (NADPH route)
Step 1 of 1: Sulfite reductase [NADPH] hemoprotein beta-component, gene cysI (SERP2190), UniProt Q5HKZ7, EC 1.8.1.2
  hydrogen sulfide + 3 NADP(+) + 3 H2O = sulfite + 3 NADPH + 4 H(+) [RHEA:13801]
  Cofactors: siroheme, [4Fe-4S] cluster
  Function: Component of the sulfite reductase complex that catalyzes the 6-electron reduction of sulfite to sulfide. This is one of several activities required for the biosynthesis of L-cysteine from sulfate.
  Evidence for the pathway: by sequence model
